# SOX17 (SRY-box transcription factor 17)

Organism: Homo sapiens
Source: CollecTRI
Content: signed transcription factor to target gene interactions collected from curated and text-mined resources

Activated targets (5):
- ACAN (aggrecan): GEREDB; PMID 15480054
- COL2A1 (collagen type II alpha 1 chain): GEREDB; PMID 15480054
- HNF4A (hepatocyte nuclear factor 4 alpha): TRRUST; PMID 22068426
- SCGB1A1 (secretoglobin family 1A member 1): ExTRI, GEREDB; PMID 17427959
- ZNF202 (zinc finger protein 202): ExTRI, GEREDB; PMID 18523156

Repressed targets (12):
- CSNK1A1 (casein kinase 1 alpha 1): ExTRI, NTNU curated, TRRUST; PMID 24407731
- LEF1 (lymphoid enhancer binding factor 1): ExTRI, NTNU curated; PMID 20802155
- CDKN2B (cyclin dependent kinase inhibitor 2B): ExTRI, NTNU curated; PMID 19479035
- SERBP1 (SERPINE1 mRNA binding protein 1): ExTRI, NTNU curated, TRRUST; PMID 24407731
- CDKN1A (cyclin dependent kinase inhibitor 1A): ExTRI, NTNU curated; PMID 19479035
- MACC1 (MET transcriptional regulator MACC1): ExTRI, NTNU curated, TRRUST; PMID 24407731
- FN1 (fibronectin 1): ExTRI, NTNU curated, TRRUST; PMID 24407731
- NFAT5 (nuclear factor of activated T cells 5): ExTRI, NTNU curated, TRRUST; PMID 24407731
- CDKN1C (cyclin dependent kinase inhibitor 1C): ExTRI, NTNU curated; PMID 19479035
- AXIN2 (axin 2): NTNU curated; PMID 21957254
- NBN (nibrin): NTNU curated; PMID 24407731
- CTNNB1 (catenin beta 1): ExTRI, GEREDB, NTNU curated; PMID 19301122, 21957254

Targets with no sign in the literature, counted as activated by default (29):
- ESR1 (estrogen receptor 1): ExTRI; PMID 12659635
- CCND1 (cyclin D1): ExTRI, NTNU curated; PMID 19479035, 21957254
- HP (haptoglobin): ExTRI; PMID 10969743
- TBATA (thymus, brain and testes associated): ExTRI; PMID 16919269
- POU5F1 (POU class 5 homeobox 1): GEREDB; PMID 17515932
- NES (nestin): ExTRI; PMID 19147497
- ADRA1D (adrenoceptor alpha 1D): ExTRI; PMID 15220343
- CYP17A1 (cytochrome P450 family 17 subfamily A member 1): ExTRI; PMID 21664481
- LAMA1 (laminin subunit alpha 1): ExTRI, GEREDB, NTNU curated; PMID 15220343, 19052383
- MATN1 (matrilin 1): ExTRI; PMID 23860260
- SOX17 (SRY-box transcription factor 17): ExTRI; PMID 22921431, 23241958
- DMRT1 (doublesex and mab-3 related transcription factor 1): ExTRI; PMID 15981199
- TUBB3 (tubulin beta 3 class III): GEREDB; PMID 18512762
- MBP (myelin basic protein): ExTRI; PMID 16988043
- NFKBIB (NFKB inhibitor beta): ExTRI; PMID 12475944
- CXCR4 (C-X-C motif chemokine receptor 4): ExTRI, NTNU curated; PMID 20043076
- IBSP (integrin binding sialoprotein): ExTRI; PMID 15722554
- PPIG (peptidylprolyl isomerase G): ExTRI; PMID 22068426
- STS (steroid sulfatase): ExTRI; PMID 20123909
- CRYAB (crystallin alpha B): ExTRI; PMID 15113840
- ROBO4 (roundabout guidance receptor 4): ExTRI; PMID 21730073
- HSPB2 (heat shock protein family B (small) member 2): ExTRI; PMID 15113840
- KDR (kinase insert domain receptor): ExTRI; PMID 23241958
- IER3 (immediate early response 3): ExTRI, NTNU curated; PMID 11844788
- COMP (cartilage oligomeric matrix protein): ExTRI; PMID 21843649
- BCL2 (BCL2 apoptosis regulator): ExTRI; PMID 23884956
- FGF4 (fibroblast growth factor 4): ExTRI; PMID 7590241
- ACHE (acetylcholinesterase (Yt blood group)): ExTRI; PMID 15113840
- SLURP1 (secreted LY6/PLAUR domain containing 1): ExTRI; PMID 10969743
